dCMP aminohydrolase
KEGG reaction R01663

Equation
dCMP + H2O <=> dUMP + Ammonia

Compounds
- H2O (C00001, H2O)
- Ammonia (C00014, NH3)
- dCMP (C00239, C9H14N3O7P)
- dUMP (C00365, C9H13N2O8P)

Substrate-product pairs
- dCMP / dUMP (RC00074)

Pathways
- Pyrimidine metabolism (map00240)
- Metabolic pathways (map01100)
- Nucleotide metabolism (map01232)

Enzymes
- dCMP deaminase (EC 3.5.4.12)

Orthologs
- dCMP deaminase (comEB, K01493): human DCTD; budding yeast DCD1; Arabidopsis AT3G48540

Cross-references
- RHEA: 22927
